Type: protein
Organism: Homo sapiens

Curated causal relations that act on it:
- CXCL1 (Growth-regulated alpha protein) up-regulates [this protein] by binding.
  Evidence (PMID 17251915; Homo sapiens): In the non-canonical wnt pathway, frizzled uses galfaq or galfai and gbetagamma dimers to activate phospholipase c (plc), resulting in protein kinase c (pkc) activation and calcium mobilization that regulates the transcription factor nfat, and frizzled also signals through the small gtpases rho and rac to c-jun n-terminal kinase (jnk), which activates the ap1 transcription factor.
- GNAQ (Guanine nucleotide-binding protein G(q) subunit alpha) up-regulates [this protein] by binding.
  Evidence (PMID 17251915; Homo sapiens): Typically galfas stimulates adenylyl cyclase and increases levels of cyclic amp (camp), whereas galfai inhibits adenylyl cyclase and lowers camp levels, and members of the galfaq family bind to and activate phospholipase c (plc), which cleaves phosphatidylinositol bisphosphate (pip2) into diacylglycerol and inositol triphosphate (ip3). The gbeta subunits and ggamma subunits function as a dimer to activate manymolecules, including phospholipases, ion channels and lipid kinases.
- GNG12 (Guanine nucleotide-binding protein G(I)/G(S)/G(O) subunit gamma-12) up-regulates [this protein] by binding.
  Evidence (PMID 17251915; Homo sapiens): In the non-canonical wntpathway, frizzled uses galfaq or galfai and gbetagamma dimers to activate phospholipase c (plc), resulting in protein kinase c (pkc) activation and calcium mobilization that regulates the transcription factor nfat, and frizzled also signals through the small gtpases rho and rac to c-jun n-terminal kinase (jnk), which activates the ap1 transcription factor
- RAP1A (Ras-related protein Rap-1A) up-regulates the quantity of [this protein] by binding.
  Evidence (PMID 21478675; Homo sapiens, pancreatic beta cell): The SUR1 subunit of KATP channels recruits Epac2 to the plasma membrane where a signaling complex comprised of Epac2, Rap1 and PLC-ε is formed. Rap1 is activated by Epac2, and the activated form of Rap1 binds to and activates PLC-ε.

Regulated entity: PLCE1
Identifier: Q9P212
Protein name: 1-phosphatidylinositol 4,5-bisphosphate phosphodiesterase epsilon-1